Pathway figure: Emerging Roles of JNK Signaling in Drosophila Stem Cell Homeostasis
Paper: The Emerging Roles of JNK Signaling in Drosophila Stem Cell Homeostasis. Salvador C. Herrera, et al. Int J Mol Sci. 2021 Jun;22(11):5519. PMC8197226, F1
Possible Homo sapiens genes, matched automatically to the figure's text: MSN, FOS, JUN, DUSP10

Caption: The JNK pathway in Drosophila. Extrinsic signals such as the ligand Egr/TNFα can bind the TNFα receptors (TNFRs) Grnd and Wgn, activating a cascade of kinases: Msn/JNKKKK, dTAK1/JNKKK, Hep/JNKK and Bsk/JNK. Hep/JNKK can also be phosphorylated by intrinsic factors (outlined by the dashed line), such as Ask1. Bsk/JNK phosphorylates the AP-1 transcription factor components Kay/Fos and Jra/Jun. AP-1 target genes include puc/DUSP10, which encodes a phosphatase that inactivates Bsk/JNK in a negative feedback loop, and upd/IL-6, encoding an inflammatory cytokine. The STRIPAK complex that binds to Hep/JNKK, Bsk/JNK and AP-1 and inhibits the pathway.
